# BRMS1-RBP1 complex

Organism: Homo sapiens

## Subunits
AT-rich interactive domain-containing protein 4B (ARID4B, UniProt Q4LE39). Acts as a transcriptional repressor. May function in the assembly and/or enzymatic activity of the Sin3A corepressor complex or in mediating interactions between the complex and other regulatory complexes.
Breast cancer metastasis-suppressor 1 (BRMS1, UniProt Q9HCU9). Transcriptional repressor. Down-regulates transcription activation by NF-kappa-B by promoting the deacetylation of RELA at 'Lys-310'. Promotes HDAC1 binding to promoter regions. Down-regulates expression of anti-apoptotic genes that are controlled by NF-kappa-B. Promotes apoptosis in cells that have inadequate adherence to a substrate, a process called anoikis, and may thereby inhibit metastasis. May be a mediator of metastasis suppression in breast carcinoma.